Organism: Homo sapiens

Regulation collected from pathway and interaction resources:
Binding partners, no direction known: ACSF2 [HuRI, IntAct; PMID 21516116, 25416956, 31515488]; APOA1 [HINT, HuRI, InnateDB, IntAct; PMID 25910212, 25416956, 32296183]; COQ8A [HINT, HuRI, IntAct; PMID 25910212, 32296183]; GAD1 [HINT, HuRI, IntAct; PMID 26871637, 21516116, 25416956, 32296183]; MCEE [HINT, HuRI, IntAct; PMID 25910212, 25416956, 31515488, 32296183]; MYG1 [HuRI, IntAct; PMID 25416956, 31515488]; NDRG4 [HINT, HuRI, IntAct; PMID 26871637, 32296183]; PTPN9 [HuRI, IntAct; PMID 21516116, 25416956]; RETREG3 [HINT, HuRI; PMID 33961781]; SHMT2 [HINT, IntAct; PMID 26871637, 25416956, 29892012]; SUCLA2 [HINT, HuRI, IntAct; PMID 26871637, 32296183]; TLCD4 [HINT, HuRI; PMID 33961781]; TUFM [HINT, HuRI; PMID 25910212]

Intercellular roles and location: ecm, intracellular, ligand, transmembrane

Target: CMTM5
Identifier: Q96DZ9
Protein name: CKLF-like MARVEL transmembrane domain-containing protein 5